# KU-55933
Type: chemical
Organism: Homo sapiens
Identifier: CID:5278396

Targets:
KU-55933 (chemical) down-regulates the activity of ATM by chemical inhibition. PMID 28341201